Reaction: H+ + NADPH + O2 + Retinol <-> H2O + NADP+ + all-trans-Retinal (SABIO-RK)
MetaNetX Reaction: MNXR172085

Homo sapiens: unspecific monooxygenase (EC 1.14.14.1), CYP1B1 (Q16678). Source: Metabolism of retinoids and arachidonic acid by human and mouse cytochrome P450 1b1 (PMID 15258110).
  NADPH + H+ + Retinol + O2 => H2O + NADP+ + all-trans-Retinal; recombinant; pH 7.4, 37 °C; concentration(unknown compound) 1.5e-07 M, Vmax 3.333e-13 mol/s, kcat 0.0025 s^-1, Km(Retinol) 1.85e-05 M, concentration(Retinol) 1e-05 to 0.0001 M, kcat/Km(Retinol) 138.3 M^-1 s^-1, concentration(NADPH) 0.0005 M
Mus musculus: unspecific monooxygenase (EC 1.14.14.1), Cyp1b1 (Q64429). Source: Metabolism of retinoids and arachidonic acid by human and mouse cytochrome P450 1b1 (PMID 15258110).
  H+ + Retinol + O2 + NADPH => H2O + all-trans-Retinal + NADP+; recombinant; pH 7.4, 37 °C; concentration(Retinol) 4e-05 to 0.0003 M, kcat/Km(Retinol) 10 M^-1 s^-1, concentration(NADPH) 0.0005 M, kcat 0.004 s^-1, Km(Retinol) 0.0003922 M, concentration(unknown compound) 1.5e-07 M, Vmax 6.667e-13 mol/s